A compound

Properties:
  Sequence: Lys Ile Pro Tyr Ile Leu
  Type: Peptide
  Organism: Homo sapiens

Classification:
  Bioactive peptides > Neuropeptides > Neurotensin

This compound is Neuromedin N.
KEGG compound C15868

Cross-references:
  PubChem: 47205188
  ChEBI: 80141
  NIKKAJI: J258.428J
